# protein S100-G
KEGG ortholog K14734
Symbol: S100G

Pathways:
- Mineral absorption (map04978)

Functional classification:
- KEGG Orthology (KO) > Brite Hierarchies > Protein families: signaling and cellular processes > Domain-containing proteins not elsewhere classified
- Domain-containing proteins not elsewhere classified > EF-hand domain-containing proteins > S100 proteins

Genes in model organisms:
- Homo sapiens (human): S100G
- Mus musculus (house mouse): S100g
- Rattus norvegicus (rat): S100g

Cross-references:
- TC: 8.A.81.1

References:
- Bouillon R et al. Intestinal calcium absorption: Molecular vitamin D mediated mechanisms. J Cell Biochem 88:332-9 (2003) PMID:12520535
